slc39a14 (ZFIN:ZDB-GENE-060315-2)
GO-CAM causal activity model. Organism: Danio rerio.

Annotated activities:
- slc39a14 acts causally upstream of or within manganese ion homeostasis [mutant phenotype: PMID 27231142]
- slc39a14 acts causally upstream of or within zinc ion transport [sequence similarity: PMID 16500426]
- slc39a14 has zinc ion transmembrane transporter activity [sequence similarity: PMID 16500426]